fatty acid oxidation pathway
GO-CAM causal activity model. Organism: Saccharomyces cerevisiae S288C.

Steps, upstream to downstream:
1. delta(3)-delta(2)-enoyl-CoA isomerase activity, enabled by DCI1 [GO_REF:0000123]
   cis-3-enoyl-CoA => trans-2-enoyl-CoA [GO_REF:0000123]
   occurs in: cytosol [GO_REF:0000123]
   part of: fatty acid oxidation [GO_REF:0000123]
   provides input for step 11 (FOX2 (3S)-3-hydroxyacyl-CoA dehydrogenase (NAD+) activity) [GO_REF:0000123]
2. delta(3)-delta(2)-enoyl-CoA isomerase activity, enabled by ECI1 [GO_REF:0000123]
   cis-3-enoyl-CoA => trans-2-enoyl-CoA [GO_REF:0000123]
   occurs in: cytosol [GO_REF:0000123]
   part of: fatty acid oxidation [GO_REF:0000123]
   provides input for step 11 (FOX2 (3S)-3-hydroxyacyl-CoA dehydrogenase (NAD+) activity) [GO_REF:0000123]
3. acetyl-CoA C-acyltransferase activity, enabled by POT1 [GO_REF:0000123]
   3-oxo-fatty acyl-CoA + coenzyme A(4-) => acetyl-CoA(4-) + saturated fatty acyl-CoA(4-) [GO_REF:0000123]
   occurs in: cytosol [GO_REF:0000123]
   part of: fatty acid oxidation [GO_REF:0000123]
   provides input for step 8 (FAA1 long-chain fatty acid-CoA ligase activity) [GO_REF:0000123]; step 7 (FAA2 long-chain fatty acid-CoA ligase activity) [GO_REF:0000123]; step 6 (FAA3 long-chain fatty acid-CoA ligase activity) [GO_REF:0000123]; step 5 (FAA4 long-chain fatty acid-CoA ligase activity) [GO_REF:0000123]; step 4 (FAT1 long-chain fatty acid-CoA ligase activity) [GO_REF:0000123]
4. long-chain fatty acid-CoA ligase activity, enabled by FAT1 [GO_REF:0000123]
   coenzyme A(4-) + 2,3,4-saturated fatty acid(1-) + ATP(4-) => saturated fatty acyl-CoA(4-) + adenosine 5'-monophosphate(2-) + diphosphoric acid [GO_REF:0000123]
   occurs in: cytosol [GO_REF:0000123]
   part of: fatty acid oxidation [GO_REF:0000123]
   provides input for step 9 (POX1 acyl-CoA oxidase activity) [GO_REF:0000123]
5. long-chain fatty acid-CoA ligase activity, enabled by FAA4 [GO_REF:0000123]
   coenzyme A(4-) + 2,3,4-saturated fatty acid(1-) + ATP(4-) => saturated fatty acyl-CoA(4-) + adenosine 5'-monophosphate(2-) + diphosphoric acid [GO_REF:0000123]
   occurs in: cytosol [GO_REF:0000123]
   part of: fatty acid oxidation [GO_REF:0000123]
   provides input for step 9 (POX1 acyl-CoA oxidase activity) [GO_REF:0000123]
6. long-chain fatty acid-CoA ligase activity, enabled by FAA3 [GO_REF:0000123]
   coenzyme A(4-) + 2,3,4-saturated fatty acid(1-) + ATP(4-) => saturated fatty acyl-CoA(4-) + adenosine 5'-monophosphate(2-) + diphosphoric acid [GO_REF:0000123]
   occurs in: cytosol [GO_REF:0000123]
   part of: fatty acid oxidation [GO_REF:0000123]
   provides input for step 9 (POX1 acyl-CoA oxidase activity) [GO_REF:0000123]
7. long-chain fatty acid-CoA ligase activity, enabled by FAA2 [GO_REF:0000123]
   coenzyme A(4-) + 2,3,4-saturated fatty acid(1-) + ATP(4-) => saturated fatty acyl-CoA(4-) + adenosine 5'-monophosphate(2-) + diphosphoric acid [GO_REF:0000123]
   occurs in: cytosol [GO_REF:0000123]
   part of: fatty acid oxidation [GO_REF:0000123]
   provides input for step 9 (POX1 acyl-CoA oxidase activity) [GO_REF:0000123]
8. long-chain fatty acid-CoA ligase activity, enabled by FAA1 [GO_REF:0000123]
   ATP(4-) + coenzyme A(4-) + 2,3,4-saturated fatty acid(1-) => diphosphoric acid + adenosine 5'-monophosphate(2-) + saturated fatty acyl-CoA(4-) [GO_REF:0000123]
   occurs in: cytosol [GO_REF:0000123]
   part of: fatty acid oxidation [GO_REF:0000123]
   provides input for step 9 (POX1 acyl-CoA oxidase activity) [GO_REF:0000123]
9. acyl-CoA oxidase activity, enabled by POX1 [GO_REF:0000123]
   dioxygen + saturated fatty acyl-CoA(4-) => hydrogen peroxide + trans-2-enoyl-CoA [GO_REF:0000123]
   occurs in: cytosol [GO_REF:0000123]
   part of: fatty acid oxidation [GO_REF:0000123]
   provides input for step 10 (FOX2 enoyl-CoA hydratase activity) [GO_REF:0000123]
10. enoyl-CoA hydratase activity, enabled by FOX2 [GO_REF:0000123]
   water + trans-2-enoyl-CoA => (S)-3-hydroxyacyl-CoA [GO_REF:0000123]
   occurs in: cytosol [GO_REF:0000123]
   part of: fatty acid oxidation [GO_REF:0000123]
   provides input for step 11 (FOX2 (3S)-3-hydroxyacyl-CoA dehydrogenase (NAD+) activity) [GO_REF:0000123]
11. (3S)-3-hydroxyacyl-CoA dehydrogenase (NAD+) activity, enabled by FOX2 [GO_REF:0000123]
   (S)-3-hydroxyacyl-CoA + NAD(1-) => hydron + 3-oxo-fatty acyl-CoA + NADH(2-) [GO_REF:0000123]
   occurs in: cytosol [GO_REF:0000123]
   part of: fatty acid oxidation [GO_REF:0000123]
   provides input for step 3 (POT1 acetyl-CoA C-acyltransferase activity) [GO_REF:0000123]

Gene products: DCI1, ECI1, FAA1, FAA2, FAA3, FAA4, FAT1, FOX2, POT1, POX1